O16 antigen undecaprenyl diphosphate (cpd15520) in ModelSEED biochemistry

formula C89H145NO32P2, charge -2, mass 1801.0; SMILES CC(=O)N[C@H]1[C@@H](OP(=O)([O-])OP(=O)([O-])OC/C=C(\C)CC/C=C(/C)CC/C=C(/C)CC/C=C(/C)CC/C=C(/C)CC/C=C(/C)CC/C=C(/C)CC/C=C(/C)CC/C=C(\C)CC/C=C(\C)CCC=C(C)C)O[C@H](CO[C@H]2O[C@H](CO)[C@@H](O)[C@H](O)[C@H]2O)[C@@H](O)[C@@H]1O[C@@H]1O[C@@H](C)[C@H](O)[C@@H](O[C@H]2O[C@H](CO[C@@H]3O[C@@H]([C@H](O)CO)[C@H](O)[C@H]3O)[C@@H](O)[C@H](O)[C@H]2O)[C@H]1OC(C)=O; InChIKey NYDKXESIKHJNQU-QMOIQEMSSA-L

Synonyms: ->2)-beta-D-Galf-(1->6)-alpha-D-Glcp- (1->3)-alpha-L-Rhap-(1->3)-alpha-D-GlcpNAc-(1-->; E. coli O16 antigen monomer-diphosphoundecaprenol; beta-D-Galf-(1->6)-alpha-D-Glc-(1->3)-alpha-L-Rha-(1->3)-alpha-D-GlcNAc-PP-Und

MetaCyc CPD0-2279; BiGG o16aund

Formed in:
- O16 antigen undecaprenyl diphosphate [inside] <=> O16 antigen undecaprenyl diphosphate [outside] (rxn09026)
- UDP-glucose + galactofuranosyl-glucosyl-O-acetyl-rhamanosyl-N-acetylglucosamyl-undecaprenyl diphosphate <=> UDP + H+ + O16 antigen undecaprenyl diphosphate (rxn09029)
Consumed in:
- 2 O16 antigen undecaprenyl diphosphate <=> H+ + Bactoprenyl diphosphate + (O16 antigen)x2 undecaprenyl diphosphate (rxn09022)
- (O16 antigen)x2 undecaprenyl diphosphate + O16 antigen undecaprenyl diphosphate <=> H+ + Bactoprenyl diphosphate + (O16 antigen)x3 undecaprenyl diphosphate (rxn09023)
- (O16 antigen)x3 undecaprenyl diphosphate + O16 antigen undecaprenyl diphosphate <=> H+ + Bactoprenyl diphosphate + (O16 antigen)x4 undecaprenyl diphosphate (rxn09024)